Reaction class: C1b-C2b:*-*:C1d+C5a-C2c+C2c; C1b-C2b:*-*:C1d+C6a-C2c+C6a; C1d-C2c:O1a-*:C1b+C1b+C6a-C2b+C2b+C6a; C5a-C2c:*-*:C1b+C6a+O5a-C2b+C6a+O1a
KEGG reaction class RC03118 (atom-type changes at the reaction centre, the different atoms and the matched atoms)

[Substrate-product pairs]
* 4-Carboxy-4-hydroxy-2-oxoadipate / (1E,3E)-4-Hydroxybuta-1,3-diene-1,2,4-tricarboxylate

[Reactions]
* 4-Carboxy-4-hydroxy-2-oxoadipate <=> (1E,3E)-4-Hydroxybuta-1,3-diene-1,2,4-tricarboxylate + H2O (R04399)
